MNXR133317: haloalkane dehalogenase

Reaction: 2-Bromoethanol + H(+) + bromide = 1,2-dibromoethane + H2O
Mass and charge balanced.
EC numbers: 3.8.1.5 (haloalkane dehalogenase)

The same reaction in each source database:
- SABIO-RK 7246: H2O + 1,2-Dibromoethane = Br- + 2-Bromoethanol
